Organism: Tolumonas auensis (strain DSM 9187 / NBRC 110442 / TA 4)

Sub-pathway: CO(2) and NH(3) from urea (urease route)
Step 1 of 1: Urease subunit gamma, gene ureA (Tola_1621), UniProt C4LF65, EC 3.5.1.5
  urea + 2 H2O + H(+) = hydrogencarbonate + 2 NH4(+) [RHEA:20557]
  Location: Cytoplasm
  Evidence for the pathway: by sequence model
Step 1 of 1: Urease subunit beta, gene ureB (Tola_1620), UniProt C4LF64, EC 3.5.1.5
  urea + 2 H2O + H(+) = hydrogencarbonate + 2 NH4(+) [RHEA:20557]
  Location: Cytoplasm
  Evidence for the pathway: by sequence model
Step 1 of 1: Urease subunit alpha, gene ureC (Tola_1619), UniProt C4LF63, EC 3.5.1.5
  urea + 2 H2O + H(+) = hydrogencarbonate + 2 NH4(+) [RHEA:20557]
  Cofactors: Ni cation
  Location: Cytoplasm
  Evidence for the pathway: by sequence model

Pathway: urea degradation (nitrogen metabolism) in Tolumonas auensis (strain DSM 9187 / NBRC 110442 / TA 4).
